Snrpd3 (MGI:MGI:1914582)
Organism: Mus musculus
Type: Gene Ontology causal activity model

Annotated activities:
- Snrpd3 acts causally upstream of or within protein methylation [sequence orthology: PMID 18495660]
Other statements:
- Snrpd3 (located in cytoplasm) [direct assay: PMID 15369763]
- Snrpd3 (located in nucleus) [direct assay: PMID 15369763]